A biosynthetic gene cluster
Organism: Sphaceloma manihoticola (NCBI taxon 49223)
Biosynthetic class: PKS; terpene
Locus: AM886292.1
Annotation: completeness unknown, quality questionable, entry retired (Reference sequence contains only a single gene).

References: PMID 18567680

This cluster makes gibberellin A3, gibberellin A1, gibberellin A7, gibberellin A4 and 1 more (MIBiG BGC0001269).

Compounds
- gibberellin A3: C19H22O6, 346.1416 Da; SMILES C[C@@]12[C@H](C=C[C@@]3([C@@H]1[C@@H]([C@]45[C@H]3CC[C@](C4)(C(=C)C5)O)C(=O)O)OC2=O)O; database ids pubchem:6466
- gibberellin A1: C19H24O6, 348.1573 Da; SMILES C[C@@]12[C@H](CC[C@@]3([C@@H]1[C@@H]([C@]45[C@H]3CC[C@](C4)(C(=C)C5)O)C(=O)O)OC2=O)O; database ids pubchem:5280379
- gibberellin A7: C19H22O5, 330.1467 Da; SMILES [H][C@@]12CC[C@@H]3C[C@]1(CC3=C)[C@@H](C(O)=O)[C@]1([H])[C@]3(C)[C@@H](O)C=C[C@@]21OC3=O; database ids npatlas:NPA07600, pubchem:92782
- gibberellin A4: C19H24O5, 332.1624 Da; SMILES [H][C@@]12CC[C@@H]3C[C@]1(CC3=C)[C@@H](C(O)=O)[C@]1([H])C3(C)[C@@H](O)CC[C@@]21OC3=O; database ids npatlas:NPA01469, pubchem:92109
- gibberellin A9: C19H24O4, 316.1675 Da; SMILES CC12CCC[C@@]3([C@@H]1[C@@H]([C@]45[C@H]3CC[C@H](C4)C(=C)C5)C(=O)O)OC2=O; database ids pubchem:443456